Curated chemical-gene interactions, Comparative Toxicogenomics Database (part 2 of 4)
Organism: Homo sapiens

- U 0126 inhibits the reaction [the compound results in increased expression of CDKN1B protein] (PMID 26056802)
- MTHFR gene polymorphism affects the reaction [the compound affects the methylation of CDKN2A promoter] (PMID 16646054)
- [the compound deficiency co-treated with Methotrexate] results in decreased expression of CDKN3 mRNA (PMID 24657277)
- [the compound deficiency co-treated with Methotrexate] results in increased expression of CEACAM1 mRNA (PMID 24657277)
- [the compound deficiency co-treated with Methotrexate] results in increased expression of CEBPB mRNA (PMID 24657277)
- [the compound deficiency co-treated with Methotrexate] results in decreased expression of CENPF mRNA (PMID 24657277)
- [the compound deficiency co-treated with Methotrexate] results in decreased expression of CENPI mRNA (PMID 24657277)
- [the compound deficiency co-treated with Methotrexate] results in decreased expression of CENPK mRNA (PMID 24657277)
- [Ethanol co-treated with the compound] results in decreased expression of CHRDL1 mRNA (PMID 23378141)
- [the compound co-treated with Ethanol] results in increased expression of CHRNB4 mRNA (PMID 25566775)
- [the compound deficiency co-treated with Methotrexate] results in decreased expression of CIT mRNA (PMID 24657277)
- the compound affects the reaction [Cisplatin affects the expression of CNTF mRNA] (PMID 16898872)
- the compound inhibits the reaction [TGFB1 protein results in increased expression of COL4A1 mRNA] (PMID 29380373)
- [Eicosapentaenoic Acid co-treated with Docosahexaenoic Acids co-treated with Oleic Acid co-treated with the compound co-treated with Vitamin B 6 co-treated with Vitamin E] results in decreased expression of CRP protein (PMID 17237316)
- [the compound co-treated with Riboflavin co-treated with Vitamin B 6 co-treated with Vitamin B 12] results in decreased expression of CRP protein (PMID 16517955)
- [Vitamin E co-treated with Ascorbic Acid co-treated with the compound co-treated with Riboflavin co-treated with Vitamin B 6 co-treated with Vitamin B 12] results in decreased expression of CRP protein (PMID 16517955)
- [the compound co-treated with Ethanol] results in decreased expression of CTXN3 mRNA (PMID 25566775)
- [the compound affects the susceptibility to Pemetrexed] which affects the expression of CXCL8 mRNA (PMID 22975265)
- [the compound affects the susceptibility to Pemetrexed] which affects the expression of CXCL8 protein (PMID 22975265)
- [the compound deficiency co-treated with Methotrexate] results in increased expression of CXCL8 mRNA (PMID 24657277)
- [the compound co-treated with Methyl Methanesulfonate] results in increased expression of DDIT3 mRNA (PMID 30581319)
- [the compound deficiency co-treated with Methotrexate] results in increased expression of DDIT3 mRNA (PMID 24657277)
- the compound inhibits the reaction [Camptothecin results in decreased expression of DDIT3 mRNA] (PMID 30581319)
- the compound inhibits the reaction [Doxorubicin results in decreased expression of DDIT3 mRNA] (PMID 30581319)
- [Vitamin B 6 co-treated with Vitamin B 12 co-treated with the compound] inhibits the reaction [[Air Pollutants results in increased abundance of Particulate Matter] which results in increased expression of DDIT3 protein] (PMID 37263574)
- [Ethanol co-treated with the compound] results in increased expression of DDIT4 mRNA (PMID 23378141)
- [the compound deficiency co-treated with Methotrexate] results in decreased expression of DEPDC1 mRNA (PMID 24657277)
- DHFR gene mutant form results in decreased abundance of the compound (PMID 21310277)
- [the compound affects the susceptibility to Pemetrexed] which affects the expression of DHFR mRNA (PMID 22975265)
- [the compound deficiency co-treated with Methotrexate] results in decreased expression of DHFR mRNA (PMID 24657277)
- Leucovorin inhibits the reaction [DHFR gene mutant form results in decreased abundance of the compound] (PMID 21310277)
- [the compound deficiency co-treated with Methotrexate] results in decreased expression of DLGAP5 mRNA (PMID 24657277)
- [Ethanol co-treated with the compound] results in increased expression of DNAH11 mRNA (PMID 23378141)
- the compound inhibits the reaction [Arsenic results in decreased expression of DNMT1 mRNA] (PMID 35490796)
- [Ethanol co-treated with the compound] results in increased expression of DST mRNA (PMID 23378141)
- [Ethanol co-treated with the compound] results in increased expression of DUSP10 mRNA (PMID 23378141)
- [the compound deficiency co-treated with Methotrexate] results in increased expression of DYRK3 mRNA (PMID 24657277)
- the compound affects the reaction [Cisplatin affects the expression of EDN2 mRNA] (PMID 16898872)
- [the compound co-treated with Arsenic] affects the expression of EGR1 mRNA (PMID 35490796)
- the compound inhibits the reaction [Arsenic results in decreased methylation of EGR1 promoter] (PMID 35490796)
- [Ethanol co-treated with the compound] results in increased expression of ELF3 mRNA (PMID 23378141)
- [the compound deficiency co-treated with Methotrexate] results in increased expression of ENTPD7 mRNA (PMID 24657277)
- [the compound co-treated with Benzo(a)pyrene] results in increased expression of ERCC1 mRNA (PMID 30020114)
- the compound inhibits the reaction [Benzo(a)pyrene results in decreased expression of ERCC1 protein] (PMID 30020114)
- [the compound deficiency co-treated with Methotrexate] results in decreased expression of ERCC6L mRNA (PMID 24657277)
- [Ethanol co-treated with the compound] results in increased expression of ERO1A mRNA (PMID 23378141)
- [Ethanol co-treated with the compound] results in increased expression of ERV3-1 mRNA (PMID 23378141)
- [Ethanol co-treated with the compound] results in increased expression of ESRP1 mRNA (PMID 23378141)
- [the compound deficiency co-treated with Methotrexate] results in decreased expression of FAM111B mRNA (PMID 24657277)
- [Ethanol co-treated with the compound] results in increased expression of FAM13A mRNA (PMID 23378141)
- [the compound deficiency co-treated with Methotrexate] results in decreased expression of FANCD2 mRNA (PMID 24657277)
- [Ethanol co-treated with the compound] results in increased expression of FAXDC2 mRNA (PMID 23378141)
- the compound inhibits the reaction [TGFB1 protein results in increased expression of FN1 mRNA] (PMID 29380373)
- the compound inhibits the reaction [TGFB1 protein results in increased expression of FN1 protein] (PMID 29380373)
- the compound inhibits the reaction [FOLR1 protein results in increased susceptibility to N-((5-((2-amino-4-oxo-4,7-dihydro-3H-pyrrolo(2,3-d)pyrimidin-6-yl)propyl)thiophen-2-yl)carbonyl)glutamic acid] (PMID 21879757)
- FOLR1 gene mutant form results in decreased abundance of the compound (PMID 19732866)
- FOLR1 protein affects the reaction [the compound results in increased expression of TP53 protein] (PMID 26056802)
- FOLR1 protein affects the reaction [the compound results in increased phosphorylation of MAPK1 protein] (PMID 29070520)
- FOLR1 protein affects the reaction [the compound results in increased phosphorylation of MAPK3 protein] (PMID 29070520)
- FOLR1 protein affects the reaction [the compound results in increased phosphorylation of SRC protein] (PMID 26056802)
- FOLR1 protein affects the reaction [the compound results in increased phosphorylation of STAT3 protein] (PMID 25841994)
- FOLR1 protein results in increased transport of the compound (PMID 19732866)
- N-((5-((2-amino-4-oxo-4,7-dihydro-3H-pyrrolo(2,3-d)pyrimidin-6-yl)propyl)thiophen-2-yl)carbonyl)glutamic acid inhibits the reaction [the compound binds to FOLR1 protein] (PMID 21879757)
- the compound inhibits the reaction [FOLR2 protein results in increased susceptibility to lometrexol] (PMID 16740727)
- the compound inhibits the reaction [FOLR2 protein results in increased susceptibility to N-((5-((2-amino-4-oxo-4,7-dihydro-3H-pyrrolo(2,3-d)pyrimidin-6-yl)propyl)thiophen-2-yl)carbonyl)glutamic acid] (PMID 21879757)
- N-((5-((2-amino-4-oxo-4,7-dihydro-3H-pyrrolo(2,3-d)pyrimidin-6-yl)propyl)thiophen-2-yl)carbonyl)glutamic acid inhibits the reaction [the compound binds to FOLR2 protein] (PMID 21879757)
- [the compound deficiency co-treated with Methotrexate] results in increased expression of FOSB mRNA (PMID 24657277)
- [the compound deficiency co-treated with Methotrexate] results in decreased expression of FOXM1 mRNA (PMID 24657277)
- [the compound co-treated with Ethanol] results in decreased expression of GAD2 mRNA (PMID 25566775)
- [the compound co-treated with Methyl Methanesulfonate] results in increased expression of GADD45A mRNA (PMID 30581319)
- [the compound deficiency co-treated with Methotrexate] results in increased expression of GADD45A mRNA (PMID 24657277)
- the compound inhibits the reaction [Camptothecin results in decreased expression of GADD45A mRNA] (PMID 30581319)
- the compound inhibits the reaction [Doxorubicin results in decreased expression of GADD45A mRNA] (PMID 30581319)
- [Ethanol co-treated with the compound] results in decreased expression of GAL mRNA (PMID 23378141)
- [Ethanol co-treated with the compound] results in increased expression of GBE1 mRNA (PMID 23378141)
- [the compound deficiency co-treated with Methotrexate] results in increased expression of GCH1 mRNA (PMID 24657277)
- [Ethanol co-treated with the compound] results in increased expression of GCNT1 mRNA (PMID 23378141)
- the compound inhibits the reaction [sodium arsenite results in decreased expression of GDF1 mRNA] (PMID 26537450)
- the compound inhibits the reaction [sodium arsenite results in decreased expression of GDF1 protein] (PMID 26537450, 33360347)
- the compound affects the reaction [Cisplatin affects the expression of GDF15 mRNA] (PMID 16898872)
- [the compound deficiency co-treated with Methotrexate] results in increased expression of GEM mRNA (PMID 24657277)
- [the compound deficiency co-treated with Methotrexate] results in decreased expression of GINS2 mRNA (PMID 24657277)
- [Ethanol co-treated with the compound] results in increased expression of GLDN mRNA (PMID 23378141)
- [Ethanol co-treated with the compound] results in decreased expression of GNG4 mRNA (PMID 23378141)
- [Ethanol co-treated with the compound] results in increased expression of GPCPD1 mRNA (PMID 23378141)
- the compound inhibits the reaction [Ethanol results in increased expression of GSC mRNA] (PMID 23378141)
- the compound inhibits the reaction [GSTP1 protein results in increased metabolism of 1-chloro-2,4-dinitrobenzene-glutathione conjugate] (PMID 23769903)
- the compound affects the reaction [Cisplatin affects the expression of GUK1 mRNA] (PMID 16898872)
- [the compound deficiency co-treated with Methotrexate] results in decreased expression of H1-5 mRNA (PMID 24657277)
- [Ethanol co-treated with the compound] results in decreased expression of H2AC11 mRNA (PMID 23378141)
- [Ethanol co-treated with the compound] results in decreased expression of H2AC12 mRNA (PMID 23378141)
- [Ethanol co-treated with the compound] results in decreased expression of H2AC13 mRNA (PMID 23378141)
- [Ethanol co-treated with the compound] results in decreased expression of H2BC11 mRNA (PMID 23378141)
- [Ethanol co-treated with the compound] results in decreased expression of H2BC12 mRNA (PMID 23378141)
- [Ethanol co-treated with the compound] results in decreased expression of H2BC14 mRNA (PMID 23378141)
- [the compound deficiency co-treated with Methotrexate] results in decreased expression of H2BC14 mRNA (PMID 24657277)
- [the compound deficiency co-treated with Methotrexate] results in decreased expression of H2BC3 mRNA (PMID 24657277)
- [the compound deficiency co-treated with Methotrexate] results in decreased expression of H2BC9 mRNA (PMID 24657277)
- [the compound deficiency co-treated with Methotrexate] results in decreased expression of H3C1 mRNA (PMID 24657277)
- [Ethanol co-treated with the compound] results in decreased expression of H3C10 mRNA (PMID 23378141)
- [the compound deficiency co-treated with Methotrexate] results in decreased expression of H3C11 mRNA (PMID 24657277)
- [Ethanol co-treated with the compound] results in decreased expression of H3C12 mRNA (PMID 23378141)
- [Vitamin B 6 co-treated with Vitamin B 12 co-treated with the compound] inhibits the reaction [[Air Pollutants results in increased abundance of Particulate Matter] which results in increased expression of HAVCR1 protein] (PMID 37263574)
- the compound inhibits the reaction [cobaltous chloride results in increased expression of HIF1A protein] (PMID 28624453)
- the compound inhibits the reaction [dimethyloxallyl glycine results in increased expression of HIF1A protein] (PMID 26974319)
- the compound inhibits the reaction [INS protein results in increased expression of HIF1A protein] (PMID 26974319)
- the compound inhibits the reaction [Oxygen deficiency results in increased expression of and affects the localization of HIF1A protein] (PMID 29685624)
- the compound inhibits the reaction [Oxygen deficiency results in increased expression of HIF1A protein] (PMID 26974319)
- NG-Nitroarginine Methyl Ester inhibits the reaction [the compound inhibits the reaction [cobaltous chloride results in increased expression of HIF1A protein]] (PMID 28624453)
- [Ethanol co-treated with the compound] results in increased expression of HILPDA mRNA (PMID 23378141)
- [Ethanol co-treated with the compound] results in increased expression of HIVEP2 mRNA (PMID 23378141)
- [the compound deficiency co-treated with Methotrexate] results in decreased expression of HMGB2 mRNA (PMID 24657277)
- [Vitamin B 6 co-treated with Vitamin B 12 co-treated with the compound] inhibits the reaction [[Air Pollutants results in increased abundance of Particulate Matter] which results in decreased expression of HMOX1 protein] (PMID 37263574)
- [Ethanol co-treated with the compound] results in increased expression of HSPA4L mRNA (PMID 23378141)
- [Vitamin B 6 co-treated with Vitamin B 12 co-treated with the compound] inhibits the reaction [[Air Pollutants results in increased abundance of Particulate Matter] which results in increased expression of HSPA5 protein] (PMID 37263574)
- [Ethanol co-treated with the compound] results in increased expression of HTR1D mRNA (PMID 23378141)
- [Ethanol co-treated with the compound] results in decreased expression of ID3 mRNA (PMID 23378141)
- [the compound affects the susceptibility to Pemetrexed] which affects the expression of IFI30 mRNA (PMID 22975265)
- the compound affects the reaction [Cisplatin affects the expression of IFITM1 mRNA] (PMID 16898872)
- the compound inhibits the reaction [IGF1R protein results in increased phosphorylation of MAPK1 protein] (PMID 16728583)
- the compound inhibits the reaction [IGF1R protein results in increased phosphorylation of MAPK3 protein] (PMID 16728583)
- the compound inhibits the reaction [SP1 protein binds to IGF1R promoter] (PMID 16728583)
- [Ethanol co-treated with the compound] results in increased expression of IGFBP5 mRNA (PMID 23378141)
- the compound inhibits the reaction [INS protein results in decreased secretion of IL10 protein] (PMID 26974319)
- the compound inhibits the reaction [Oxygen deficiency results in decreased expression of IL10 mRNA] (PMID 26974319)
- the compound inhibits the reaction [Oxygen deficiency results in decreased secretion of IL10 protein] (PMID 26974319)
- [the compound affects the susceptibility to Pemetrexed] which affects the expression of IL11 mRNA (PMID 22975265)
- [the compound deficiency co-treated with Methotrexate] results in increased expression of IL11 mRNA (PMID 24657277)
- [the compound affects the susceptibility to Pemetrexed] which affects the expression of IL13RA2 mRNA (PMID 22975265)
- [the compound deficiency co-treated with Methotrexate] results in increased expression of IL13RA2 mRNA (PMID 24657277)
- [Ethanol co-treated with the compound] results in increased expression of IL18 mRNA (PMID 23378141)
- [the compound affects the susceptibility to Pemetrexed] which affects the expression of IL1A mRNA (PMID 22975265)
- [the compound deficiency co-treated with Methotrexate] results in increased expression of IL1A mRNA (PMID 24657277)
- alpha-cyano-(3,4-dihydroxy)-N-benzylcinnamide promotes the reaction [the compound inhibits the reaction [Oxygen deficiency results in increased expression of IL1B mRNA]] (PMID 29685624)
- [Choline co-treated with Vitamin B 12 co-treated with the compound] results in decreased expression of IL1B mRNA (PMID 30116142)
- [Choline co-treated with Vitamin B 12 co-treated with the compound] results in decreased secretion of IL1B protein (PMID 30116142)
- [Choline co-treated with Vitamin B 12 co-treated with the compound] results in increased methylation of IL1B gene (PMID 30116142)
- the compound inhibits the reaction [dimethyloxallyl glycine results in increased secretion of IL1B protein] (PMID 26974319)
- the compound inhibits the reaction [INS protein results in increased secretion of IL1B protein] (PMID 26974319)
- the compound inhibits the reaction [Oxygen deficiency results in increased expression of IL1B mRNA] (PMID 26974319, 29685624)
- the compound inhibits the reaction [Oxygen deficiency results in increased secretion of IL1B protein] (PMID 26974319, 29685624)
- [the compound affects the susceptibility to Pemetrexed] which affects the expression of IL1RL1 mRNA (PMID 22975265)
- [the compound affects the susceptibility to Pemetrexed] which affects the expression of IL32 mRNA (PMID 22975265)
- [the compound deficiency co-treated with Methotrexate] results in increased expression of IL32 mRNA (PMID 24657277)
- [the compound affects the susceptibility to Pemetrexed] which affects the expression of IL33 mRNA (PMID 22975265)
- [Ethanol co-treated with the compound] results in increased expression of IL37 mRNA (PMID 23378141)
- IL6ST protein affects the reaction [the compound results in increased phosphorylation of STAT3 protein] (PMID 25841994)
- [the compound affects the susceptibility to Pemetrexed] which affects the expression of IL7R mRNA (PMID 22975265)
- [Ethanol co-treated with the compound] results in decreased expression of INHBE mRNA (PMID 23378141)
- the compound inhibits the reaction [INS protein results in increased expression of VEGFA mRNA] (PMID 26974319)
- the compound inhibits the reaction [INS protein results in increased secretion of TNF protein] (PMID 26974319)
- [Ethanol co-treated with the compound] results in increased expression of INSIG2 mRNA (PMID 23378141)
- alpha-cyano-(3,4-dihydroxy)-N-benzylcinnamide promotes the reaction [the compound inhibits the reaction [Oxygen deficiency results in increased phosphorylation of JAK2 protein]] (PMID 29685624)
- the compound inhibits the reaction [Oxygen deficiency results in increased phosphorylation of JAK2 protein] (PMID 29685624)
- [Ethanol co-treated with the compound] results in increased expression of JUN mRNA (PMID 23378141)
- the compound affects the reaction [Cisplatin affects the expression of JUN mRNA] (PMID 16898872)
- [the compound deficiency co-treated with Methotrexate] results in increased expression of KBTBD8 mRNA (PMID 24657277)
- [Ethanol co-treated with the compound] results in increased expression of KDM3A mRNA (PMID 23378141)
- [Ethanol co-treated with the compound] results in increased expression of KDM7A mRNA (PMID 23378141)
- [the compound deficiency co-treated with Methotrexate] results in increased expression of KDM7A mRNA (PMID 24657277)
- [the compound deficiency co-treated with Methotrexate] results in decreased expression of KIF11 mRNA (PMID 24657277)
- [the compound deficiency co-treated with Methotrexate] results in decreased expression of KIF14 mRNA (PMID 24657277)
- [the compound deficiency co-treated with Methotrexate] results in decreased expression of KIF15 mRNA (PMID 24657277)
- [the compound deficiency co-treated with Methotrexate] results in decreased expression of KIF18B mRNA (PMID 24657277)
- [the compound deficiency co-treated with Methotrexate] results in decreased expression of KIF20A mRNA (PMID 24657277)
- [the compound deficiency co-treated with Methotrexate] results in decreased expression of KIF4A mRNA (PMID 24657277)
- [the compound deficiency co-treated with Methotrexate] results in decreased expression of KIFC1 mRNA (PMID 24657277)
- [Ethanol co-treated with the compound] results in increased expression of KLHL4 mRNA (PMID 23378141)
- [the compound affects the susceptibility to Pemetrexed] which affects the expression of KLRC1 mRNA (PMID 22975265)
- [Ethanol co-treated with the compound] results in increased expression of KMT2C mRNA (PMID 23378141)
- [the compound deficiency co-treated with Methotrexate] results in decreased expression of KNL1 mRNA (PMID 24657277)
- [the compound deficiency co-treated with Methotrexate] results in increased expression of LIF mRNA (PMID 24657277)
- [the compound deficiency co-treated with Methotrexate] results in decreased expression of LMNB1 mRNA (PMID 24657277)
- [Ethanol co-treated with the compound] results in increased expression of LOX mRNA (PMID 23378141)
- [Ethanol co-treated with the compound] results in increased expression of LRAT mRNA (PMID 23378141)
- [Ethanol co-treated with the compound] results in increased expression of MAP3K13 mRNA (PMID 23378141)
- AG 1879 inhibits the reaction [the compound results in increased phosphorylation of MAPK1 protein] (PMID 26056802)
- the compound inhibits the reaction [Homocysteine results in increased phosphorylation of MAPK1 protein] (PMID 16251475)
- the compound inhibits the reaction [Oxygen deficiency results in increased phosphorylation of MAPK1 protein] (PMID 26906511)
- the compound inhibits the reaction [TGFB1 protein results in increased phosphorylation of MAPK1 protein] (PMID 29380373)
- AG 1879 inhibits the reaction [the compound results in increased phosphorylation of MAPK3 protein] (PMID 26056802)
- the compound inhibits the reaction [Homocysteine results in increased phosphorylation of MAPK3 protein] (PMID 16251475)
- the compound inhibits the reaction [Oxygen deficiency results in increased phosphorylation of MAPK3 protein] (PMID 26906511)
- the compound inhibits the reaction [TGFB1 protein results in increased phosphorylation of MAPK3 protein] (PMID 29380373)
- [Ethanol co-treated with the compound] results in increased expression of MBNL3 mRNA (PMID 23378141)
- [the compound deficiency co-treated with Methotrexate] results in decreased expression of MCM10 mRNA (PMID 24657277)
- [the compound deficiency co-treated with Methotrexate] results in decreased expression of MCM6 mRNA (PMID 24657277)
- [Ethanol co-treated with the compound] results in increased expression of MEIS2 mRNA (PMID 23378141)
- [the compound deficiency co-treated with Methotrexate] results in decreased expression of MELK mRNA (PMID 24657277)
- [the compound deficiency co-treated with Methotrexate] results in increased expression of MFSD2 mRNA (PMID 24657277)
- [the compound co-treated with MTHFR gene SNP] affects the methylation of MGMT promoter (PMID 17301267)
- the compound inhibits the reaction [aluminum maltolate results in decreased expression of MIR19A mRNA] (PMID 27113042)
- MIR19A mRNA affects the reaction [the compound inhibits the reaction [aluminum maltolate results in increased expression of PTEN protein]] (PMID 27113042)
- MIR19A mRNA affects the reaction [the compound inhibits the reaction [aluminum maltolate results in increased expression of TP53 protein]] (PMID 27113042)
- the compound inhibits the reaction [aluminum maltolate results in decreased expression of MIR19B1 mRNA] (PMID 27113042)
- MIR19B1 mRNA affects the reaction [the compound inhibits the reaction [aluminum maltolate results in increased expression of PTEN protein]] (PMID 27113042)
- MIR19B1 mRNA affects the reaction [the compound inhibits the reaction [aluminum maltolate results in increased expression of TP53 protein]] (PMID 27113042)
- the compound inhibits the reaction [sodium arsenite results in decreased expression of MMP2 protein] (PMID 37682722)
- [the compound deficiency co-treated with Methotrexate] results in decreased expression of MNS1 mRNA (PMID 24657277)
- the compound affects the reaction [Cisplatin affects the expression of MT3 mRNA] (PMID 16898872)
- MTHFR gene mutant form results in decreased abundance of the compound (PMID 17115185)
- MTHFR gene polymorphism affects the abundance of the compound (PMID 16621645, 16690736)
- MTHFR gene polymorphism affects the metabolism of the compound (PMID 20532609)
- MTHFR gene SNP affects the abundance of the compound (PMID 21869730)
- MTHFR protein affects the metabolism of the compound (PMID 20547447)
- [Ethanol co-treated with the compound] results in increased expression of MXD1 mRNA (PMID 23378141)
- [the compound deficiency co-treated with Methotrexate] results in increased expression of MXD1 mRNA (PMID 24657277)
- [the compound deficiency co-treated with Methotrexate] results in increased expression of MYH16 mRNA (PMID 24657277)
- NAT1 protein results in increased acetylation of the compound metabolite (PMID 15627487)
- [the compound co-treated with Ethanol] results in decreased expression of NAV3 mRNA (PMID 25566775)
- [the compound deficiency co-treated with Methotrexate] results in decreased expression of NCAPG2 mRNA (PMID 24657277)
- [the compound deficiency co-treated with Methotrexate] results in decreased expression of NCAPH mRNA (PMID 24657277)
- the compound inhibits the reaction [Homocysteine results in increased phosphorylation of NCF1 protein] (PMID 16845898)
- [Vitamin B 6 co-treated with Vitamin B 12 co-treated with the compound] inhibits the reaction [[Air Pollutants results in increased abundance of Particulate Matter] which results in increased expression of NCF1 protein] (PMID 37263574)

Compound: Folic Acid (MeSH D005492)
